Reaction: UDPglucose + Sterol <-> UDP + Sterol 3-beta-D-glucoside (SABIO-RK)
KEGG Reaction: R02113